Pathway: malonyl-CoA biosynthesis
Organism: Legionella pneumophila subsp. pneumophila (strain Philadelphia 1 / ATCC 33152 / DSM 7513)

Class: Lipid metabolism

Sub-pathway: malonyl-CoA from acetyl-CoA
Step 1 of 1: Acetyl-coenzyme A carboxylase carboxyl transferase subunit alpha, gene accA (lpg0785), UniProt Q5ZXE6, EC 2.1.3.15
  N(6)-carboxybiotinyl-L-lysyl-[protein] + acetyl-CoA = N(6)-biotinyl-L-lysyl-[protein] + malonyl-CoA [RHEA:54728]
  Location: Cytoplasm
  Evidence for the pathway: by sequence model
